Automatic matches of the figure's words to Homo sapiens gene names (unchecked): MTOR, CTNNB1, MYC, TCF7L2, CCAT2, NEAT1, CDH1, JARID2, EZH2, MEG3, HOTAIR, BCAR4, ZEB2, ZEB1, FTX, ITGB4, MALAT1, H19, ZFAS1, NORAD, FOXA2, GSK3B, DANCR, NKILA, XIST

Caption: Shown are long noncoding RNAs (lncRNAs) with their associated pathways (left) and the biological processes in metastasis that they regulate (right) linked by lines to show lncRNAs interacting with specific pathways to regulate certain biological processes. LncRNAs are grouped from left to right by their downstream mechanism shown on the top panel. For each downstream mechanism, an example detailed mechanism of a lncRNA is presented. LncRNAs in grey boxes are those for which consensus pathway involvement has not been characterized. An asterisk (*) indicates lncRNAs that are involved in multiple pathways or that regulate multiple biological processes in metastasis. In the top panel downstream mechanisms are shown by which representative lncRNAs regulate epithelial–mesenchymal transition (EMT). NF-κB, nuclear factor-κB.
Paper: Long noncoding RNAs in cancer metastasis. S. John Liu, et al. Nat Rev Cancer. ;21(7):446-460. PMC8288800, F3
Pathway figure: Long noncoding RNAs regulate metastasis via various pathways using diverse mechanisms
